L-histidine degradation into L-glutamate in Mus musculus (Mouse)

Class: Amino-acid degradation

Sub-pathway: N-formimidoyl-L-glutamate from L-histidine
Step 1 of 3: Histidine ammonia-lyase, gene Hal, UniProt P35492, EC 4.3.1.3
  L-histidine = trans-urocanate + NH4(+) [RHEA:21232] PMID:8486363
Step 2 of 3: Urocanate hydratase, gene Uroc1, UniProt Q8VC12, EC 4.2.1.49
  4-imidazolone-5-propanoate = trans-urocanate + H2O [RHEA:13101]
  Cofactors: NAD(+)
  Evidence for the pathway: by similarity
Step 3 of 3: Probable imidazolonepropionase, gene Amdhd1, UniProt Q9DBA8, EC 3.5.2.7
  4-imidazolone-5-propanoate + H2O = N-formimidoyl-L-glutamate [RHEA:23660]
  Cofactors: Zn(2+), Fe(3+)
  Location: Cytoplasm
  Function: Catalyzes the hydrolytic cleavage of the carbon-nitrogen bond in imidazolone-5-propanoate to form N-formimidoyl-L-glutamate. This reaction represents the third step of the universal histidine degradation pathway. In addition to its metabolic role, functions as a tumor suppressor by promoting TGF-beta signaling. Mechanistically, inhibits ubiquitination and proteasomal degradation of SMAD4, thereby stabilizing the protein. Enhances SMAD2/3 phosphorylation and increases TGF-beta-dependent transcriptional responses. Consequently, promotes apoptosis and induces cell cycle arrest in tumor cells.
  Evidence for the pathway: by similarity

Sub-pathway: L-glutamate from N-formimidoyl-L-glutamate (transferase route)
Step 1 of 1: Formimidoyltransferase-cyclodeaminase, gene Ftcd, UniProt Q91XD4, EC 2.1.2.5, 4.3.1.4
  5-formimidoyltetrahydrofolate + L-glutamate = N-formimidoyl-L-glutamate + (6S)-5,6,7,8-tetrahydrofolate [RHEA:15097]
  (6S)-5-formyl-5,6,7,8-tetrahydrofolate + L-glutamate = N-formyl-L-glutamate + (6S)-5,6,7,8-tetrahydrofolate + H(+) [RHEA:23240]
  5-formimidoyltetrahydrofolate + 2 H(+) = (6R)-5,10-methenyltetrahydrofolate + NH4(+) [RHEA:22736]
  Location: Cytoplasm, cytoskeleton, microtubule organizing center, centrosome, centriole. Golgi apparatus
  Function: Folate-dependent enzyme, that displays both transferase and deaminase activity. Serves to channel one-carbon units from formiminoglutamate to the folate pool (By similarity).
  Function: Binds and promotes bundling of vimentin filaments originating from the Golgi.
